# Acetohexamide (JP19/USP/INN)
KEGG drug D00219
Also called: Dymelor (TN)

Properties
Formula: C15H20N2O4S
Exact mass: 324.1144
Mol weight: 324.40

Efficacy
Antidiabetic, Hypoglycemic, Sulfonylurea receptor agonist

Targets
ABCC8 (SUR1)

Pathways of the targets
ABC transporters (hsa02010)
Insulin secretion (hsa04911)
Type II diabetes mellitus (hsa04930)

Class
Antidiabetic agent
DG01508  Sulfonylurea receptor agonist
DG01734  Sulfonylurea
DG02044  Hypoglycemic agent
DG01734  Sulfonylurea

Classification
Anatomical Therapeutic Chemical (ATC) classification > A ALIMENTARY TRACT AND METABOLISM > A10 DRUGS USED IN DIABETES > A10B BLOOD GLUCOSE LOWERING DRUGS, EXCL. INSULINS > A10BB Sulfonylureas > A10BB31 Acetohexamide
Drug groups > Antidiabetic agent > DG01508  Sulfonylurea receptor agonist > DG01734  Sulfonylurea
Drug groups > Antidiabetic agent > DG02044  Hypoglycemic agent > DG01734  Sulfonylurea
Target-based classification of drugs > Transporters > ABC transporters > ABCC subfamily > ABCC8 (SUR1)
Drugs listed in the Japanese Pharmacopoeia > Chemicals

Comment
Sulfonylurea
Same as: C06806
ATC code: A10BB31

Cross-references
CAS: 968-81-0
PubChem: 7847286
ChEBI: 28052
PDB-CCD: TF9[PDBj]
LigandBox: D00219
J-GLOBAL: J3.355C
